MNXR180227: TR_met218_c_g

Reaction: 5-Hydroxymethyluracil (MNXM1368888) [side 1] = 5-Hydroxymethyluracil (MNXM1368888) [side 2]
Mass and charge balanced. Transport between compartments.
Compounds:
- 5-Hydroxymethyluracil (MNXM1368888; seedM:cpd01980), C5H6N2O3, charge 0, SMILES O=C1N=CC(CO)C(=O)N1

The same reaction in each source database:
- ModelSEED rxn32892 (TR_met218_c_g): 5-Hydroxymethyluracil [inside] = 5-Hydroxymethyluracil [outside]
- ModelSEED rxn32902 (TR_met218_c_p): 5-Hydroxymethyluracil [inside] = 5-Hydroxymethyluracil [outside]
